Reaction: (R)-carnitine + (3R)-hydroxyhexadecanoyl-CoA = CoA + 3-hydroxyhexadecanoylcarnitine
Mass and charge balanced.

The same reaction in each source database:
- BiGG: Coenzyme A + 3-hydroxyhexadecanoylcarnitine = L-Carnitine + 3-hydroxyhexadecanoylcoa

Names: Production of 3-hydroxyhexadecanoylcarnitinec

Source identifiers: BiGG C16OHc
MetaNetX MNXR96392
